latrunculin B
Mus musculus, Comparative Toxicogenomics Database, MeSH C037068

Latrunculin B results in decreased expression of protein:
- Myod1 (PMID 15252113)
